SynGO synapse annotation of P13701
Organism: Tetronarce californica
Type: Gene Ontology causal activity model
Rationale: In this paper, the authors copurified VAMP-1 together with synaptic vesicles that were isolated from electric-organ tissue of Torpedo california (Fig. 3). Moreover, they used partial proteolysis by trypsin to show that Vamp1 is an integral membrane protein of synaptic vesicles (Fig. 4) 5/2/2018 Pim - Based on the known transmembrane topology of the protein, the "integral component of ... membrane" term was chosen.. Experimental description: T. californica were kept undisturbed for 3 days before use. Animals were anesthetized by addition of tricaine to the seawater at a final concentration of 0.25 g/liter. Electric-organ tissue was removed and quickfrozen in liquid nitrogen. 20/6/2018 Frank - uniprot accesion selected following blast (100% match) against protein sequence listed in Figure 1B.
Gene products: P13701

Annotated activities:
1. activity of P13701 [PMID 3380805]
   occurs in: synaptic vesicle membrane [PMID 3380805]